Category: BRADYKININ
Organism: Homo sapiens
Source: CellChatDB, pathway

Members (3):
- BDKRB1, BDKRB2, KNG1